# Pyridoxal phosphate biosynthesis

Organism: Bacteria and Archaea
Source: COG database 2024

Orthologous groups:
- PdxS: Pyridoxal 5'-phosphate synthase subunit PdxS (COG0214; category coenzyme transport and metabolism; PDB 2NV2)
- PdxH: Pyridoxine/pyridoxamine 5'-phosphate oxidase (COG0259; category coenzyme transport and metabolism; PDB 1CI0)
- PdxT: Pyridoxal 5'-phosphate synthase subunit PdxT (glutamine amidotransferase) (COG0311; category coenzyme transport and metabolism; PMID 18801996, 24083939; PDB 2NV0)
- PdxJ: Pyridoxine 5'-phosphate synthase PdxJ (COG0854; category coenzyme transport and metabolism; PDB 1HO1)
- LdhA: Lactate dehydrogenase or related 2-hydroxyacid dehydrogenase (COG1052; category energy production and conversion, coenzyme transport and metabolism, general function prediction only; PDB 1DXY)
- Dxs: Deoxyxylulose-5-phosphate synthase (COG1154; category coenzyme transport and metabolism, lipid transport and metabolism; PDB 2O1S)
- PdxA: 4-hydroxy-L-threonine phosphate dehydrogenase PdxA (COG1995; category coenzyme transport and metabolism; PDB 1PS6)
- PdxK: Pyridoxal/pyridoxine/pyridoxamine kinase (COG2240; category coenzyme transport and metabolism; PMID 19096365, 23189126; PDB 5ZW9)
